Protein Synthesis: Methionine (SMP0111875, PW112933)

Organism: Homo sapiens
Category: Protein Pathway

Summary
Protein synthesis is an essential life process that builds the important large amino acid macromolecules that function as enzymes, antibodies, and cellular structural components. Although synthesis begins with the transcription of DNA into RNA, this pathway depicts the reactions that occur during translation. Transcribed messenger RNA (mRNA), which contains the genetic code to direct protein synthesis, is transported out of the nucleus and becomes bound to ribosomes in the cytoplasm or endoplasmic reticulum. The amino acids required to assemble polypeptide chains are delivered to the ribosomes using transfer RNA (tRNA). Each tRNA molecule has both a binding site for a specific amino acid and a three-nucleotide sequence called the anticodon that forms three complementary base pairs with an mRNA codon. Charging or loading the appropriate amino acid onto its tRNA is carried out by an aminoacyl-tRNA synthetase (aaRS or ARS), also called tRNA-ligase. This enzyme catalyzes the esterification of an amino acid to one of all its compatible tRNAs to form an aminoacyl-tRNA. Each of the twenty amino acids has a corresponding aa-tRNA made by a specific aminoacyl-tRNA synthetase. Ribosomes match the anticodons of the charged tRNA molecules with successive codons of the mRNA. After a match is found, the ribosome transfers the amino acid from the matching tRNA onto the growing peptide chain via a reaction termed peptide condensation, and the tRNAs, no longer carrying amino acids, are released.

Reactions
1. L-Methionine + Adenosine triphosphate + tRNA(Met) => Adenosine monophosphate + L-Methionyl-tRNA(Met) + Pyrophosphate; enzyme: Methionine--tRNA ligase, cytoplasmic (MARS1); EC 6.1.1.10; in Cytoplasm
2. Large 60S Ribosomal Subunit (Homo sapiens)_Small 40S Ribosomal Subunit (Homo sapiens)_mRNA (RPL28, RPL23, RPL37A, RPL10, RPLP2, RPL27, RPL30, RPL13, RPL36A, RPL17, RPLP0, RPL11, RPL29, RPL6, RPL23A, RPL12, RPL4, RPL41, RPL8, RPL19, RPL14, RPL35A, RPL10A, RPL13A, RPL38, RPL5, RPL7, RPL15, RPL3, RPLP1, RPL31, RPL34, RPL26, RPL18, RPL37, RPL9, RPL18A, RPL22, RPL36, RPL24, UBA52, RPL35, RPL32, RPL21, RPL7A, RPL27A, RPL39, RACK1, RPS6, RPS8, RPS20, RPS27, FAU, RPS11, RPS23, RPS29, RPS15A, RPS17, RPS26, RPS3, RPS14, RPS12, RPS19, RPSA, RPS24, RPS4X, RPS7, RPS16, RPS28, RPS15, RPS9, RPS10, RPS21, RPS13, RPS3A, RPS18, RPS5, RPS2, RPS25) + L-Methionyl-tRNA(Met) => L-Methionyl-tRNA(Met)_Large 60S Ribosomal Subunit (Homo sapiens)_Small 40S Ribosomal Subunit (Homo sapiens)_mRNA (RPL28, RPL23, RPL37A, RPL10, RPLP2, RPL27, RPL30, RPL13, RPL36A, RPL17, RPLP0, RPL11, RPL29, RPL6, RPL23A, RPL12, RPL4, RPL41, RPL8, RPL19, RPL14, RPL35A, RPL10A, RPL13A, RPL38, RPL5, RPL7, RPL15, RPL3, RPLP1, RPL31, RPL34, RPL26, RPL18, RPL37, RPL9, RPL18A, RPL22, RPL36, RPL24, UBA52, RPL35, RPL32, RPL21, RPL7A, RPL27A, RPL39, RACK1, RPS6, RPS8, RPS20, RPS27, FAU, RPS11, RPS23, RPS29, RPS15A, RPS17, RPS26, RPS3, RPS14, RPS12, RPS19, RPSA, RPS24, RPS4X, RPS7, RPS16, RPS28, RPS15, RPS9, RPS10, RPS21, RPS13, RPS3A, RPS18, RPS5, RPS2, RPS25); in Cytoplasm

Linked pathways
Methionine Metabolism (SMP0000033) via L-Methionine

Proteins
60S ribosomal protein L10 (RPL10, P27635); 60S ribosomal protein L10a (RPL10A, P62906); 60S ribosomal protein L11 (RPL11, P62913); 60S ribosomal protein L12 (RPL12, P30050); 60S ribosomal protein L13 (RPL13, P26373); 60S ribosomal protein L13a (RPL13A, P40429); 60S ribosomal protein L14 (RPL14, P50914); 60S ribosomal protein L15 (RPL15, P61313); 60S ribosomal protein L17 (RPL17, P18621); 60S ribosomal protein L18 (RPL18, Q07020); 60S ribosomal protein L18a (RPL18A, Q02543); 60S ribosomal protein L19 (RPL19, P84098); 60S ribosomal protein L21 (RPL21, P46778); 60S ribosomal protein L23 (RPL23, P62829); 60S ribosomal protein L23a (RPL23A, P62750); 60S ribosomal protein L24 (RPL24, P83731); 60S ribosomal protein L26 (RPL26, P61254); 60S ribosomal protein L27 (RPL27, P61353); 60S ribosomal protein L27a (RPL27A, P46776); 60S ribosomal protein L28 (RPL28, P46779); 60S ribosomal protein L3 (RPL3, P39023); 60S ribosomal protein L30 (RPL30, P62888); 60S ribosomal protein L31 (RPL31, P62899); 60S ribosomal protein L32 (RPL32, P62910); Methionine--tRNA ligase, cytoplasmic (MARS1, P56192); 60S ribosomal protein L34 (RPL34, P49207); 60S ribosomal protein L35 (RPL35, P42766); 60S ribosomal protein L41 (RPL41, P62945); 60S ribosomal protein L5 (RPL5, P46777); 60S ribosomal protein L6 (RPL6, Q02878); 60S ribosomal protein L35a (RPL35A, P18077); 60S ribosomal protein L36 (RPL36, Q9Y3U8); 60S ribosomal protein L36a (RPL36A, P83881); 60S ribosomal protein L37 (RPL37, P61927); 60S ribosomal protein L37a (RPL37A, P61513); 60S ribosomal protein L38 (RPL38, P63173); 60S ribosomal protein L39 (RPL39, P62891); 60S ribosomal protein L4 (RPL4, P36578); Ubiquitin-60S ribosomal protein L40 (UBA52, P62987); 60S ribosomal protein L7 (RPL7, P18124); 60S ribosomal protein L7a (RPL7A, P62424); 60S ribosomal protein L8 (RPL8, P62917); 60S ribosomal protein L9 (RPL9, P32969); 60S acidic ribosomal protein P0 (RPLP0, P05388); 60S acidic ribosomal protein P1 (RPLP1, P05386); 60S acidic ribosomal protein P2 (RPLP2, P05387); 40S ribosomal protein S13 (RPS13, P62277); 40S ribosomal protein S12 (RPS12, P25398); 40S ribosomal protein S11 (RPS11, P62280); 40S ribosomal protein S10 (RPS10, P46783); 40S ribosomal protein S30 (FAU, P62861); 40S ribosomal protein S16 (RPS16, P62249); 40S ribosomal protein S15a (RPS15A, P62244); 40S ribosomal protein S15 (RPS15, P62841); 40S ribosomal protein S14 (RPS14, P62263); 40S ribosomal protein S23 (RPS23, P62266); 40S ribosomal protein S27 (RPS27, P42677); 40S ribosomal protein S21 (RPS21, P63220); 40S ribosomal protein S20 (RPS20, P60866); 40S ribosomal protein S2 (RPS2, P15880); 40S ribosomal protein S19 (RPS19, P39019); 40S ribosomal protein S18 (RPS18, P62269); 40S ribosomal protein S17 (RPS17, P08708); 40S ribosomal protein S26 (RPS26, P62854); 40S ribosomal protein S25 (RPS25, P62851); 40S ribosomal protein S24 (RPS24, P62847); 40S ribosomal protein S6 (RPS6, P62753); 40S ribosomal protein S5 (RPS5, P46782); Receptor of activated protein C kinase 1 (RACK1, P63244); 40S ribosomal protein S4, X isoform (RPS4X, P62701); 40S ribosomal protein S3a (RPS3A, P61247); 40S ribosomal protein S3 (RPS3, P23396); 40S ribosomal protein S29 (RPS29, P62273); 40S ribosomal protein S28 (RPS28, P62857); 60S ribosomal protein L29 (RPL29, P47914); 60S ribosomal protein L22 (RPL22, P35268); 40S ribosomal protein S8 (RPS8, P62241); 40S ribosomal protein S7 (RPS7, P62081); 40S ribosomal protein SA (RPSA, P08865); 40S ribosomal protein S9 (RPS9, P46781)

Metabolites
Adenosine monophosphate; Adenosine triphosphate; L-Methionine; Pyrophosphate

References
PMID 11714285, PMID 12962325, PMID 8706699, PMID 23729695, PMID 8921912, PMID 14702039, PMID 15461802, PMID 10591208, PMID 8268230, PMID 11875025, PMID 7772601